# AP3D1
Organism: Homo sapiens

Complexes listed under this subunit:
1. AP3D1-AP3S2 complex: AP3D1, AP3S2 [CORUM, Compleat; PMID 15469849]
2. AP3D1-AP3S1 complex: AP3D1, AP3S1 [CORUM, Compleat; PMID 15469849]
3. Stargazin-AP-2-AP-3a complex: AP3D1, AP2A1, CACNG2 [CORUM; PMID 24217640]
4. AP3 adaptor complex: AP3B1, AP3D1, AP3M2, AP3S2, AP3B2, AP3S1, AP3M1 [CORUM, Compleat, hu.MAP3; PMID 9151686]
5. Neuronal AP-3: AP3D1, AP3M2, AP3S2, AP3B2 [ComplexPortal, SIGNOR; PMID 23247405, 19497727, 14755292, 10611976, 15537701]
6. AP-3 complex: AP3B1, AP3D1, AP3S1, AP3M1 [ComplexPortal, PDB, SIGNOR, hu.MAP; PMID 14755292, 10611976, 23247405, 19497727; PDB:9c5c]
7. Ubiquitous AP-3 Adaptor complex, sigma3b variant: AP3B1, AP3D1, AP3S2, AP3M1 [ComplexPortal; PMID 14755292, 10611976, 23247405, 19497727]
8. Neuronal AP-3 Adaptor complex, sigma3a variant: AP3D1, AP3M2, AP3B2, AP3S1 [ComplexPortal; PMID 23247405, 19497727, 14755292, 10611976, 15537701]
9. AP3-BLOC1 complex: AP3B1, AP3D1, SNAPIN, AP3M2, AP3S2, BLOC1S1, AP3B2, BLOC1S3, BLOC1S2, BLOC1S5, AP3S1, DTNBP1, BLOC1S4, BLOC1S6, AP3M1 [CORUM, Compleat; PMID 16837549]